Pathway figure: Gene regulation network of 4 gene signature models
Paper: Comprehensive assessment gene signatures for clear cell renal cell carcinoma prognosis. Peng Chang, et al. Medicine (Baltimore). 2018 Nov;97(44):e12679. PMC6221654, F5
Automatic matches of the figure's words to Homo sapiens gene names (unchecked): STAT4, NFIC, NF1, ANK3, INTS8, MYB, CEBPB, RARB, TP53, STAT1, OTOF, FOXP3, NFATC2, TBP, ETS1, LIMCH1, GTPBP2, JUN, TCF4, SLC40A1, AR, NR3C1, CKAP4, MAZ, ETV4, ELK1, ITGB2, ETS2, ITGAM, ITGAL, HOXD9, HNF1B, PAX5, EDNRB, TIMP1, GATA2, THBS2, VCAM1, ICAM1, MEF2A, NFATC1, YY1, CEBPA, COL1A1, RXRA, FN1, COL11A1

Caption: The gene regulation network of 4 gene signature models. The red blocks represent transcription factor (TF) and blue blocks represent target (genes in each gene signature). A, The gene regulation network and pathway analysis of integrate model in the cancer genome atlas (TCGA) dataset. B, The gene regulation network and pathway analysis of Zhan et al model in TCGA dataset. C, The gene regulation network and pathway analysis of Yao et al model in TCGA dataset. D, The gene regulation network and pathway analysis of Boguslawska et al model in TCGA dataset.
